Organism: Homo sapiens
Source: CellTypist, cell subtype

Members (10):
- CD3E, CST3, GNLY, HMOX1, IGFBP4, KLRD1, NKG7, SPINK2, TRBV10-2, XCL2

Category: NK cells